MNXR137425: fatty-acid--CoA ligase (octadecynoate)

Reaction: diphosphate + AMP + Octadecynoyl-CoA = octadecadienoate (n-C18:2) + ATP + CoA
Not balanced or not checked.
Compounds:
- diphosphate (MNXM11; chebi:33019), HO7P2, charge -3, SMILES [H]OP(=O)([O-])OP(=O)([O-])[O-]
- AMP (MNXM728294; chebi:456215), C10H12N5O7P, charge -2, SMILES NC1=NC=NC2=C1N=CN2[C@@H]1O[C@H](COP(=O)([O-])[O-])[C@@H](O)[C@H]1O
- Octadecynoyl-CoA (MNXM90369; seedM:cpd15272)
- octadecadienoate (n-C18:2) (MNXM146422; seedM:cpd16888)
- ATP (MNXM3; chebi:30616), C10H12N5O13P3, charge -4, SMILES NC1=NC=NC2=C1N=CN2[C@@H]1O[C@H](COP(=O)([O-])OP(=O)([O-])OP(=O)([O-])[O-])[C@@H](O)[C@H]1O
- CoA (MNXM727276; chebi:57287), C21H32N7O16P3S, charge -4, SMILES CC(C)(COP(=O)([O-])OP(=O)([O-])OC[C@H]1O[C@@H](N2C=NC3=C2N=CN=C3N)[C@H](O)[C@@H]1OP(=O)([O-])[O-])[C@@H](O)C(=O)NCCC(=O)NCCS

The same reaction in each source database:
- ModelSEED rxn13271 (fatty-acid--CoA ligase (octadecynoate); FACOAL182): ATP + CoA + octadecadienoate (n-C18:2) = PPi + AMP + Octadecynoyl-CoA
